tbx20 (ZFIN:ZDB-GENE-000427-7)
GO-CAM causal activity model. Organism: Danio rerio.

Annotated activities:
- tbx20 acts causally upstream of or within regulation of cardiac muscle cell proliferation [mutant phenotype: PMID 27907103]
- tbx20 acts causally upstream of or within heart development [expression pattern: PMID 10656766]
- tbx20 acts causally upstream of or within cloaca development [mutant phenotype: PMID 16672335]
- tbx20 acts causally upstream of or within heart looping [mutant phenotype: PMID 12397116]
- tbx20 acts causally upstream of or within heart rudiment development [mutant phenotype: PMID 27940156]
- tbx20 acts causally upstream of or within angiogenesis [mutant phenotype: PMID 29545372]
- tbx20 acts causally upstream of or within vasculogenesis [mutant phenotype: PMID 12397116]
- tbx20 acts causally upstream of or within cardiac muscle cell proliferation [mutant phenotype: PMID 27940156]
- tbx20 acts causally upstream of or within embryonic heart tube development [mutant phenotype: PMID 12397116]
- tbx20 acts causally upstream of or within blood vessel development [mutant phenotype: PMID 12397116]
- tbx20 acts causally upstream of or within embryonic hemopoiesis [mutant phenotype: PMID 12397116]
- tbx20 acts causally upstream of or within negative regulation of DNA-templated transcription [mutant phenotype: PMID 18407257]